Regulator: abiraterone
Type: chemical
Organism: Homo sapiens
Identifier: CHEBI:68642

Targets:
abiraterone (chemical) down-regulates CYP17A1 by chemical inhibition. Other